Voriconazole
Rattus norvegicus, Comparative Toxicogenomics Database, MeSH D065819

Voriconazole results in decreased expression of protein:
- Cpt1a, Fasn, Nr1i2, Scd (PMID 37659626)

Voriconazole results in increased expression of protein:
- Apob, Mttp, Ppara (PMID 37659626)

Voriconazole results in increased activity of protein:
- Gpt (PMID 37659626)

Effects on cell and tissue processes:
- Voriconazole results in decreased cholesterol biosynthetic process, in Lens, Crystalline, Cells, Cultured (PMID 34890705)
- [Voriconazole results in decreased cholesterol biosynthetic process] which results in decreased abundance of Cholesterol, in Lens, Crystalline, Cells, Cultured (PMID 34890705)
- Voriconazole results in increased inflammatory response, in Liver (PMID 37659626)
- Voriconazole results in increased L-aspartate:2-oxoglutarate aminotransferase activity, in Plasma (PMID 37659626)
- Voriconazole results in increased lipid droplet formation, in Liver (PMID 37659626)
- Voriconazole affects maintenance of lens transparency, in Lens, Crystalline, Cells, Cultured (PMID 34890705)
